Calcium (part 4 of 5)
Homo sapiens, Comparative Toxicogenomics Database, MeSH D002118

- [[cannabigerol results in increased activity of TRPV1 protein] which results in increased calcium ion import] which results in increased uptake of Calcium, in HEK293 Cells (PMID 31096838)
- [[Cannabinol results in increased activity of TRPA1 protein] which results in increased calcium ion import] which results in increased uptake of Calcium, in HEK293 Cells (PMID 31096838)
- [[Capsaicin results in increased activity of TRPV1 protein] which results in increased calcium ion import] which results in increased uptake of Calcium, in HEK293 Cells (PMID 31096838)
- capsazepine inhibits the reaction [[[Cannabidiol results in increased activity of TRPV1 protein] which results in increased calcium ion import] which results in increased uptake of Calcium], in HEK293 Cells (PMID 31096838)
- capsazepine inhibits the reaction [[[Capsaicin results in increased activity of TRPV1 protein] which results in increased calcium ion import] which results in increased uptake of Calcium], in HEK293 Cells (PMID 31096838)
- [cyfluthrin affects calcium ion transport] which results in increased uptake of Calcium, in Bone and Bones, Cell Line, Tumor (PMID 32314600)
- [Ryanodine inhibits the reaction [Adenosine Triphosphate results in increased calcium-mediated signaling]] which results in decreased abundance of Calcium, in U937 Cells (PMID 9511736)
- Calcium results in increased cell-cell junction assembly, in Caco-2 Cells (PMID 28349254)
- Thioctic Acid promotes the reaction [Calcium results in increased cell-cell junction assembly], in Caco-2 Cells (PMID 28349254)
- Calcium inhibits the reaction [azelastine results in decreased cell chemotaxis], in Eosinophils (PMID 9736443)
- Calcium results in increased cell death, in Neural Crest, Cell Line, Tumor (PMID 3796890)
- Chlorpromazine inhibits the reaction [Calcium results in increased cell death], in Neural Crest, Cell Line, Tumor (PMID 3796890)
- [Desipramine affects the abundance of Calcium] which results in increased cell death, in Cell Line, Tumor (PMID 14624059)
- Calcium deficiency inhibits the reaction [Dasatinib results in decreased cell redox homeostasis], in Erythrocytes (PMID 29803841)
- Calcium deficiency promotes the reaction [Hydrogen Peroxide results in decreased cell redox homeostasis], in Erythrocytes (PMID 29803841)
- 10-(6'-plastoquinonyl)decyltriphenylphosphonium inhibits the reaction [[Particulate Matter affects cellular calcium ion homeostasis] which results in increased abundance of Calcium], in Cornea, Epithelial Cells, Cell Line, Transformed, Intracellular Space (PMID 39393465)
- [1,1-bis(4-hydroxyphenyl)-2,2-dichloroethylene affects cellular calcium ion homeostasis] which results in increased import of Calcium, in Spermatozoa, Intracellular Space (PMID 32508751)
- 1,1-bis(4-hydroxyphenyl)-2,2-dichloroethylene inhibits the reaction [[Progesterone affects cellular calcium ion homeostasis] which results in increased import of Calcium], in Spermatozoa, Intracellular Space (PMID 32508751)
- 1-(2-(3-(4-methoxyphenyl)propoxy)-4-methoxyphenylethyl)-1H-imidazole inhibits the reaction [[cyfluthrin affects cellular calcium ion homeostasis] which results in increased abundance of Calcium], in Bone and Bones, Cell Line, Tumor (PMID 32314600)
- 1,2-bis(2-aminophenoxy)ethane N,N,N',N'-tetraacetic acid acetoxymethyl ester inhibits the reaction [[3,4-dimethylphenol affects cellular calcium ion homeostasis] which results in increased abundance of Calcium], in Kidney Tubules, Proximal, Cell Line, Transformed (PMID 33906515)
- 1,2-bis(2-aminophenoxy)ethane N,N,N',N'-tetraacetic acid acetoxymethyl ester inhibits the reaction [[Clioquinol affects cellular calcium ion homeostasis] which results in increased abundance of Calcium], in Hep G2 Cells, Intracellular Space (PMID 33511738)
- 1,2-bis(2-aminophenoxy)ethane N,N,N',N'-tetraacetic acid acetoxymethyl ester inhibits the reaction [[cyfluthrin affects cellular calcium ion homeostasis] which results in increased abundance of Calcium], in Bone and Bones, Cell Line, Tumor (PMID 32314600)
- 1,2-bis(2-aminophenoxy)ethane N,N,N',N'-tetraacetic acid acetoxymethyl ester inhibits the reaction [[evodiamine affects cellular calcium ion homeostasis] which results in increased abundance of Calcium], in Stomach, Cell Line, Tumor, Intracellular Space (PMID 34808100)
- 1,2-bis(2-aminophenoxy)ethane N,N,N',N'-tetraacetic acid acetoxymethyl ester inhibits the reaction [[Glyphosate affects cellular calcium ion homeostasis] which results in increased abundance of Calcium], in Kidney Tubules, Proximal, Cell Line (PMID 30907447)
- [15-Hydroxy-11 alpha,9 alpha-(epoxymethano)prosta-5,13-dienoic Acid affects cellular calcium ion homeostasis] which results in increased abundance of Calcium, in Blood Platelets, Intracellular Space (PMID 35288162)
- 1-(6-((3-methoxyestra-1,3,5(10)-trien-17-yl)amino)hexyl)-1H-pyrrole-2,5-dione inhibits the reaction [[3,4-dimethylphenol affects cellular calcium ion homeostasis] which results in increased abundance of Calcium], in Kidney Tubules, Proximal, Cell Line, Transformed (PMID 33906515)
- 1-(6-((3-methoxyestra-1,3,5(10)-trien-17-yl)amino)hexyl)-1H-pyrrole-2,5-dione inhibits the reaction [[Adenosine Triphosphate affects cellular calcium ion homeostasis] which results in increased abundance of Calcium], in Kidney Tubules, Proximal, Cell Line, Transformed (PMID 33906515)
- 1-(6-((3-methoxyestra-1,3,5(10)-trien-17-yl)amino)hexyl)-1H-pyrrole-2,5-dione inhibits the reaction [[Adenosine Triphosphate affects cellular calcium ion homeostasis] which results in increased abundance of Calcium], in Bone and Bones, Cell Line, Tumor (PMID 32314600)
- 1-(6-((3-methoxyestra-1,3,5(10)-trien-17-yl)amino)hexyl)-1H-pyrrole-2,5-dione inhibits the reaction [[cyfluthrin affects cellular calcium ion homeostasis] which results in increased abundance of Calcium], in Bone and Bones, Cell Line, Tumor (PMID 32314600)
- [1 alpha-hydroxyergocalciferol affects cellular calcium ion homeostasis] which results in increased abundance of Calcium, in Lymphocytes, Cell Line, Tumor, Intracellular Space (PMID 28586017)
- [2,3,5-trimethyl-6-(12-hydroxy-5,10-dodecadiynyl)-1,4-benzoquinone affects cellular calcium ion homeostasis] which results in increased abundance of Calcium, in Stomach, Cell Line, Tumor, Intracellular Space (PMID 22308955)
- 2,4,3',5'-tetramethoxystilbene inhibits the reaction [[alanyl-tyrosyl-prolyl-glycyl-lysyl-phenylalanine affects cellular calcium ion homeostasis] which results in increased abundance of Calcium], in Blood Platelets, Intracellular Space (PMID 35288162)
- 2-(4-chlorophenoxy)-N-(4-(2-(4-chlorophenoxy)acetamido)cyclohexyl)acetamide inhibits the reaction [[arsenite affects cellular calcium ion homeostasis] which results in increased abundance of Calcium], in U937 Cells, Cytosol (PMID 35964836)
- 2-(4-chlorophenoxy)-N-(4-(2-(4-chlorophenoxy)acetamido)cyclohexyl)acetamide inhibits the reaction [[arsenite affects cellular calcium ion homeostasis] which results in increased abundance of Calcium], in U937 Cells, Mitochondria (PMID 35964836)
- [2-(4-iodo-2,5-dimethoxyphenyl)-N-(2-methoxybenzyl)ethanamine affects cellular calcium ion homeostasis] which results in increased abundance of Calcium, in Neurons, Cell Line, Tumor, Intracellular Space (PMID 39956257)
- 2-aminoethoxydiphenylborane inhibits the reaction [[Glucagon affects cellular calcium ion homeostasis] which results in increased abundance of Calcium], in Hep G2 Cells, Intracellular Space (PMID 39507056)
- 2-aminoethoxydiphenyl borate inhibits the reaction [[3,4-dimethylphenol affects cellular calcium ion homeostasis] which results in increased abundance of Calcium], in Kidney Tubules, Proximal, Cell Line, Transformed (PMID 33906515)
- 2-aminoethyl diphenylborinate inhibits the reaction [Hydrogen Peroxide promotes the reaction [[Cisplatin affects cellular calcium ion homeostasis] which results in increased abundance of Calcium]], in Brain, Cell Line, Tumor (PMID 35395232)
- 2-aminoethyl diphenylborinate inhibits the reaction [Hydrogen Peroxide promotes the reaction [[Eicosapentaenoic Acid affects cellular calcium ion homeostasis] which results in increased abundance of Calcium]], in Brain, Cell Line, Tumor (PMID 35395232)
- 2-aminoethyl diphenylborinate inhibits the reaction [Hydrogen Peroxide promotes the reaction [Eicosapentaenoic Acid promotes the reaction [[Cisplatin affects cellular calcium ion homeostasis] which results in increased abundance of Calcium]]], in Brain, Cell Line, Tumor (PMID 35395232)
- [3,4-dimethylphenol affects cellular calcium ion homeostasis] which results in increased abundance of Calcium, in Kidney Tubules, Proximal, Cell Line, Transformed (PMID 33906515)
- [3,4-dimethylphenol co-treated with 1-(6-((3-methoxyestra-1,3,5(10)-trien-17-yl)amino)hexyl)-1H-pyrrole-2,5-dione] inhibits the reaction [[Adenosine Triphosphate affects cellular calcium ion homeostasis] which results in increased abundance of Calcium], in Kidney Tubules, Proximal, Cell Line, Transformed (PMID 33906515)
- [4-phenylenediamine affects cellular calcium ion homeostasis] which results in increased abundance of Calcium, in Mast Cells, Cell Line, Intracellular Space (PMID 34826398)
- [6-hydroxy-5-((p- sulfophenyl)azo)-2-naphthalenesulfonic acid disodium salt affects cellular calcium ion homeostasis] which results in increased abundance of Calcium, in Neurons, Cell Line, Tumor (PMID 34748853)
- 7-methyl-5-(1-((3-(trifluoromethyl)phenyl)acetyl)-2,3-dihydro-1H-indol-5-yl)-7H-pyrrolo(2,3-d)pyrimidin-4-amine inhibits the reaction [[[Cadmium Chloride results in increased abundance of Cadmium] which affects cellular calcium ion homeostasis] which results in increased abundance of Calcium], in Hep G2 Cells, Intracellular Space (PMID 37300854)
- [[8-((4-chlorophenyl)thio)cyclic-3',5'-AMP co-treated with Acetylcysteine] affects cellular calcium ion homeostasis] which results in increased abundance of Calcium, in Blood, Cell Line, Tumor (PMID 38042493)
- [Acetazolamide affects cellular calcium ion homeostasis] which results in increased abundance of Calcium, in Neurons, Cell Line, Tumor (PMID 34748853)
- Acetylcysteine inhibits the reaction [[[Cadmium Chloride results in increased abundance of Cadmium] which affects cellular calcium ion homeostasis] which results in increased abundance of Calcium], in Hep G2 Cells, Intracellular Space (PMID 37300854)
- [Adenosine Triphosphate affects cellular calcium ion homeostasis] which results in increased abundance of Calcium, in Kidney Tubules, Proximal, Cell Line, Transformed (PMID 33906515)
- [Adenosine Triphosphate affects cellular calcium ion homeostasis] which results in increased abundance of Calcium, in Bone and Bones, Cell Line, Tumor (PMID 32314600)
- [Aflatoxin B1 affects cellular calcium ion homeostasis] which results in increased abundance of Calcium, in Neurons, Cell Line, Tumor (PMID 34748853)
- [alanyl-tyrosyl-prolyl-glycyl-lysyl-phenylalanine affects cellular calcium ion homeostasis] which results in increased abundance of Calcium, in Blood Platelets, Intracellular Space (PMID 35288162)
- [Amantadine affects cellular calcium ion homeostasis] which results in increased abundance of Calcium, in Neurons, Cell Line, Tumor (PMID 34748853)
- [Amiodarone affects cellular calcium ion homeostasis] which results in increased abundance of Calcium, in Hepatocytes, Cells, Cultured, Intracellular Space (PMID 35156134)
- [arsenite affects cellular calcium ion homeostasis] which results in increased abundance of Calcium, in U937 Cells, Cytosol (PMID 35964836)
- [arsenite affects cellular calcium ion homeostasis] which results in increased abundance of Calcium, in U937 Cells, Mitochondria (PMID 35964836)
- [[arsenite co-treated with Caffeine] affects cellular calcium ion homeostasis] which results in increased abundance of Calcium, in U937 Cells, Cytosol (PMID 35964836)
- [[arsenite co-treated with Caffeine] affects cellular calcium ion homeostasis] which results in increased abundance of Calcium, in U937 Cells, Mitochondria (PMID 35964836)
- [Aspartame affects cellular calcium ion homeostasis] which results in increased abundance of Calcium, in Pancreas, Cell Line, Tumor, Cytoplasm (PMID 33992720)
- [Azathioprine affects cellular calcium ion homeostasis] which results in increased abundance of Calcium, in Hep G2 Cells, Intracellular Space (PMID 35156134)
- [Azathioprine affects cellular calcium ion homeostasis] which results in increased abundance of Calcium, in Hepatocytes, Cells, Cultured, Intracellular Space (PMID 35156134)
- bisindolylmaleimide I inhibits the reaction [[3,4-dimethylphenol affects cellular calcium ion homeostasis] which results in increased abundance of Calcium], in Kidney Tubules, Proximal, Cell Line, Transformed (PMID 33906515)
- [bisphenol A affects cellular calcium ion homeostasis] which results in increased abundance of Calcium, in Neurons, Cell Line, Tumor (PMID 34748853)
- [bisphenol A diglycidyl ether affects cellular calcium ion homeostasis] which results in increased import of Calcium, in Spermatozoa, Intracellular Space (PMID 32508751)
- bisphenol A diglycidyl ether inhibits the reaction [[Progesterone affects cellular calcium ion homeostasis] which results in increased import of Calcium], in Spermatozoa, Intracellular Space (PMID 32508751)
- [bisphenol AF affects cellular calcium ion homeostasis] which results in increased abundance of Calcium, in Neurons, Cell Line, Tumor (PMID 34748853)
- [bisphenol AF affects cellular calcium ion homeostasis] which results in increased import of Calcium, in Spermatozoa, Intracellular Space (PMID 32508751)
- bisphenol AF inhibits the reaction [[Progesterone affects cellular calcium ion homeostasis] which results in increased import of Calcium], in Spermatozoa, Intracellular Space (PMID 32508751)
- [bisphenol B affects cellular calcium ion homeostasis] which results in increased import of Calcium, in Spermatozoa, Intracellular Space (PMID 32508751)
- bisphenol B inhibits the reaction [[Progesterone affects cellular calcium ion homeostasis] which results in increased import of Calcium], in Spermatozoa, Intracellular Space (PMID 32508751)
- [bisphenol S affects cellular calcium ion homeostasis] which results in increased abundance of Calcium, in Neurons, Cell Line, Tumor (PMID 34748853)
- [Butyric Acid affects cellular calcium ion homeostasis] which results in increased abundance of Calcium, in Neurons, Cell Line, Tumor (PMID 34748853)
- [Cadmium Chloride results in increased abundance of Cadmium] promotes the reaction [[Palmitic Acid affects cellular calcium ion homeostasis] which results in increased abundance of Calcium], in Hep G2 Cells, Intracellular Space (PMID 39296152)
- [[Cadmium Chloride results in increased abundance of Cadmium] which affects cellular calcium ion homeostasis] which results in decreased abundance of Calcium, in Hep G2 Cells, Endoplasmic Reticulum (PMID 34516972)
- [[Cadmium Chloride results in increased abundance of Cadmium] which affects cellular calcium ion homeostasis] which results in increased abundance of Calcium, in Hep G2 Cells, Cytosol (PMID 34516972)
- [[Cadmium Chloride results in increased abundance of Cadmium] which affects cellular calcium ion homeostasis] which results in increased abundance of Calcium, in Hep G2 Cells, Intracellular Space (PMID 37300854, 39296152)
- Calcium deficiency inhibits the reaction [Resveratrol affects cellular calcium ion homeostasis], in Prostate, Cell Line, Tumor (PMID 23898810)
- capsazepine inhibits the reaction [[evodiamine affects cellular calcium ion homeostasis] which results in increased abundance of Calcium], in Stomach, Cell Line, Tumor, Intracellular Space (PMID 34808100)
- [Carbachol affects cellular calcium ion homeostasis] which results in increased abundance of Calcium, in Skin, Cell Line, Tumor, Intracellular Space (PMID 19901340)
- [cepharanthine affects cellular calcium ion homeostasis] which results in increased abundance of Calcium, in Brain, Cell Line, Tumor (PMID 39500397)
- [Chlorpromazine affects cellular calcium ion homeostasis] which results in increased abundance of Calcium, in Hepatocytes, Cells, Cultured, Intracellular Space (PMID 35156134)
- [Cisplatin affects cellular calcium ion homeostasis] which results in increased abundance of Calcium, in Brain, Cell Line, Tumor (PMID 35395232)
- [Cisplatin affects cellular calcium ion homeostasis] which results in increased abundance of Calcium, in Intestine, Large, Cell Line, Tumor, Intracellular Space (PMID 31255669)
- [Clioquinol affects cellular calcium ion homeostasis] which results in increased abundance of Calcium, in HCT116 Cells, Intracellular Space (PMID 33511738)
- [Clioquinol affects cellular calcium ion homeostasis] which results in increased abundance of Calcium, in Hep G2 Cells, Intracellular Space (PMID 33511738)
- [Colchicine affects cellular calcium ion homeostasis] which results in increased abundance of Calcium, in Neurons, Cell Line, Tumor (PMID 34748853)
- [cyfluthrin affects cellular calcium ion homeostasis] which results in increased abundance of Calcium, in Bone and Bones, Cell Line, Tumor (PMID 32314600)
- [Diethylstilbestrol affects cellular calcium ion homeostasis] which results in increased abundance of Calcium, in Neurons, Cell Line, Tumor (PMID 34748853)
- Dizocilpine Maleate inhibits the reaction [[Glyphosate affects cellular calcium ion homeostasis] which results in increased abundance of Calcium], in Kidney Tubules, Proximal, Cell Line (PMID 30907447)
- Econazole inhibits the reaction [[cyfluthrin affects cellular calcium ion homeostasis] which results in increased abundance of Calcium], in Bone and Bones, Cell Line, Tumor (PMID 32314600)
- [EDN1 protein affects cellular calcium ion homeostasis] which results in increased abundance of Calcium, in Skin, Cell Line, Tumor, Intracellular Space (PMID 19901340)
- [Eicosapentaenoic Acid affects cellular calcium ion homeostasis] which results in increased abundance of Calcium, in Brain, Cell Line, Tumor (PMID 35395232)
- Eicosapentaenoic Acid promotes the reaction [[Cisplatin affects cellular calcium ion homeostasis] which results in increased abundance of Calcium], in Brain, Cell Line, Tumor (PMID 35395232)
- [Emodin affects cellular calcium ion homeostasis] which results in increased abundance of Calcium, in Liver, Cell Line (PMID 34875353)
- [Emodin affects cellular calcium ion homeostasis] which results in increased abundance of Calcium, in Hepatocytes, Cell Line, Transformed (PMID 34875353)
- [Erythromycin affects cellular calcium ion homeostasis] which results in increased abundance of Calcium, in Neurons, Cell Line, Tumor (PMID 34748853)
- [Esketamine affects cellular calcium ion homeostasis] which results in decreased import of Calcium, in Nasopharynx, Cell Line, Tumor (PMID 38219984)
- Esketamine inhibits the reaction [[N-Methylaspartate affects cellular calcium ion homeostasis] which results in increased import of Calcium], in Nasopharynx, Cell Line, Tumor (PMID 38219984)
- [Estradiol affects cellular calcium ion homeostasis] which results in increased abundance of Calcium, in Neurons, Cell Line, Tumor (PMID 34748853)
- [Etodolac affects cellular calcium ion homeostasis] which results in increased abundance of Calcium, in Neurons, Cell Line, Tumor (PMID 34748853)
- [evodiamine affects cellular calcium ion homeostasis] which results in increased abundance of Calcium, in Stomach, Cell Line, Tumor, Intracellular Space (PMID 34808100)
- [evodiamine affects cellular calcium ion homeostasis] which results in increased abundance of Calcium, in Kidney Tubules, Proximal, Cell Line, Transformed, Intracellular Space (PMID 38878560)
- Fenofibrate inhibits the reaction [[[Fructose co-treated with Palmitic Acid] results in decreased cellular calcium ion homeostasis] which results in increased abundance of Calcium], in Hep G2 Cells (PMID 32730863)
- [fenvalerate affects cellular calcium ion homeostasis] which results in increased abundance of Calcium, in Neurons, Cell Line, Tumor (PMID 34748853)
- [Flavoxate affects cellular calcium ion homeostasis] which results in increased abundance of Calcium, in Neurons, Cell Line, Tumor (PMID 34748853)
- [Fluorouracil affects cellular calcium ion homeostasis] which results in increased abundance of Calcium, in Neurons, Cell Line, Tumor (PMID 34748853)
- [Fluvoxamine affects cellular calcium ion homeostasis] which results in increased abundance of Calcium, in Neurons, Cell Line, Tumor (PMID 34748853)
- FR900359 inhibits the reaction [[Thrombin affects cellular calcium ion homeostasis] which results in increased transport of Calcium], in Saphenous Vein, Myocytes, Smooth Muscle, Cells, Cultured, Intracellular Space (PMID 36430902)
- [[Fructose co-treated with Palmitic Acid] results in decreased cellular calcium ion homeostasis] which results in increased abundance of Calcium, in Hep G2 Cells (PMID 32730863)
- [fumonisin B1 affects cellular calcium ion homeostasis] which results in increased abundance of Calcium, in Neurons, Cell Line, Tumor (PMID 34748853)
- [Gabapentin affects cellular calcium ion homeostasis] which results in increased abundance of Calcium, in Neurons, Cell Line, Tumor (PMID 34748853)
- [Glucagon affects cellular calcium ion homeostasis] which results in increased abundance of Calcium, in Hep G2 Cells, Intracellular Space (PMID 39507056)
- [Glucose affects cellular calcium ion homeostasis] which results in decreased abundance of Calcium, in Pancreas, Cell Line, Tumor, Cytoplasm (PMID 33992720)
- [Glyphosate affects cellular calcium ion homeostasis] which results in increased abundance of Calcium, in Neurons, Cell Line, Tumor (PMID 34748853)
- [Glyphosate affects cellular calcium ion homeostasis] which results in increased abundance of Calcium, in Kidney Tubules, Proximal, Cell Line (PMID 30907447)
- Hydrogen Peroxide promotes the reaction [[Cisplatin affects cellular calcium ion homeostasis] which results in increased abundance of Calcium], in Brain, Cell Line, Tumor (PMID 35395232)
- Hydrogen Peroxide promotes the reaction [[Eicosapentaenoic Acid affects cellular calcium ion homeostasis] which results in increased abundance of Calcium], in Brain, Cell Line, Tumor (PMID 35395232)
- Hydrogen Peroxide promotes the reaction [Eicosapentaenoic Acid promotes the reaction [[Cisplatin affects cellular calcium ion homeostasis] which results in increased abundance of Calcium]], in Brain, Cell Line, Tumor (PMID 35395232)
- [hydroxyhydroquinone affects cellular calcium ion homeostasis] which results in increased abundance of Calcium, in HeLa Cells, Intracellular Space (PMID 39245080)
- [Hydroxyurea affects cellular calcium ion homeostasis] which results in increased abundance of Calcium, in Neurons, Cell Line, Tumor (PMID 34748853)
- [Ibuprofen affects cellular calcium ion homeostasis] which results in increased abundance of Calcium, in Neurons, Cell Line, Tumor (PMID 34748853)
- [Imipramine affects cellular calcium ion homeostasis] which results in increased abundance of Calcium, in Neurons, Cell Line, Tumor (PMID 34748853)
- [INS protein affects cellular calcium ion homeostasis] which results in increased abundance of Calcium, in Hep G2 Cells, Intracellular Space (PMID 36764371)
- [iodixanol affects cellular calcium ion homeostasis] which results in increased abundance of Calcium, in Mast Cells, Cell Line (PMID 34774977)
- [Iohexol affects cellular calcium ion homeostasis] which results in increased abundance of Calcium, in Mast Cells, Cell Line (PMID 34774977)
- [iopromide affects cellular calcium ion homeostasis] which results in increased abundance of Calcium, in Mast Cells, Cell Line (PMID 34774977)
- [isoliensinine affects cellular calcium ion homeostasis] which results in increased abundance of Calcium, in Intestine, Large, Cell Line, Tumor (PMID 37424111)
- [isoliensinine affects cellular calcium ion homeostasis] which results in increased abundance of Calcium, in Intestine, Large, Cell Line, Tumor, Intracellular Space (PMID 31255669)
- isoliensinine promotes the reaction [[Cisplatin affects cellular calcium ion homeostasis] which results in increased abundance of Calcium], in Intestine, Large, Cell Line, Tumor, Intracellular Space (PMID 31255669)
- isoliensinine promotes the reaction [[Paclitaxel affects cellular calcium ion homeostasis] which results in increased abundance of Calcium], in Intestine, Large, Cell Line, Tumor (PMID 37424111)
- [Isoniazid affects cellular calcium ion homeostasis] which affects the localization of Calcium, in Hep G2 Cells (PMID 40015660)
- [kaempferol-3-O-rutinoside affects cellular calcium ion homeostasis] which results in increased abundance of Calcium, in Lung, A549 Cells (PMID 34338262)
- [Ketoconazole affects cellular calcium ion homeostasis] which results in increased abundance of Calcium, in Hepatocytes, Cells, Cultured, Intracellular Space (PMID 35156134)
- [Lithium Chloride affects cellular calcium ion homeostasis] which results in increased abundance of Calcium, in Neurons, Cell Line, Tumor (PMID 34748853)
- MCU protein affects the reaction [[evodiamine affects cellular calcium ion homeostasis] which results in increased abundance of Calcium], in Stomach, Cell Line, Tumor, Intracellular Space (PMID 34808100)
- Metformin inhibits the reaction [[INS protein affects cellular calcium ion homeostasis] which results in increased abundance of Calcium], in Hep G2 Cells, Intracellular Space (PMID 36764371)
- [Methamphetamine affects cellular calcium ion homeostasis] which results in increased abundance of Calcium, in Neurons, Cell Line, Tumor, Intracellular Space (PMID 38901802)
- [Methotrexate affects cellular calcium ion homeostasis] which results in increased abundance of Calcium, in Hep G2 Cells, Intracellular Space (PMID 35156134)
- [Methotrexate affects cellular calcium ion homeostasis] which results in increased abundance of Calcium, in Hepatocytes, Cells, Cultured, Intracellular Space (PMID 35156134)
- [MK-886 affects cellular calcium ion homeostasis] which results in increased abundance of Calcium, in Stomach, Cell Line, Tumor, Intracellular Space (PMID 22308955)
- [[MRGPRX2 protein affects the susceptibility to 4-phenylenediamine] which affects cellular calcium ion homeostasis] which results in increased abundance of Calcium, in HEK293 Cells, Intracellular Space (PMID 34826398)
- [naftopidil affects cellular calcium ion homeostasis] which results in increased abundance of Calcium, in Neurons, Cell Line, Tumor (PMID 34748853)
- naringenin inhibits the reaction [[Trichloroethylene affects cellular calcium ion homeostasis] which results in increased abundance of Calcium], in HaCaT Cells, Intracellular Space (PMID 25855085)
- [naringin affects cellular calcium ion homeostasis] which results in increased abundance of Calcium, in Epithelial Cells, Cell Line, Tumor, Mitochondria (PMID 39056589)
- N-butyloxycarbonyl-methionyl-aspartyl-glycyl-cysteinyl-glutamyl-leucine inhibits the reaction [[WNT5A protein affects cellular calcium ion homeostasis] which results in increased abundance of Calcium], in Skin, Cell Line, Tumor, Intracellular Space (PMID 19901340)
- [neferine affects cellular calcium ion homeostasis] which results in increased abundance of Calcium, in Intestine, Large, Cell Line, Tumor, Intracellular Space (PMID 31255669)
- neferine promotes the reaction [[Cisplatin affects cellular calcium ion homeostasis] which results in increased abundance of Calcium], in Intestine, Large, Cell Line, Tumor, Intracellular Space (PMID 31255669)
- [Neostigmine affects cellular calcium ion homeostasis] which results in increased abundance of Calcium, in Neurons, Cell Line, Tumor (PMID 34748853)
- Nifedipine inhibits the reaction [[cyfluthrin affects cellular calcium ion homeostasis] which results in increased abundance of Calcium], in Bone and Bones, Cell Line, Tumor (PMID 32314600)
